Interferon 1 pathway
COVID-19 Disease Map. Organism: Homo sapiens.

Authors: Sara Sadat Aghamiri, Computational Systems Biology Engineer; Institut national de la santé et de la recherche médicale- INSERM; Laboratoire de recherche européen pour la polyarthrite rhumatoïde-GenHotel Vidisha Singh, GenHotel Laboratory, University of Evry-Paris Saclay, Évry, France Anna Niarakis, University of Évry Val d'Essonne, Évry, France Description from Fung and Liu, 2019: Mild HCoVs such as HCoV-229E typically induce a high level of IFN-I production. SARS-CoV and MERS-CoV were shown to utilize mechanisms to suppress the activation of host innate immune response. Several structural proteins (M and N), nonstructural proteins (nsp1 and nsp3), and accessory proteins of SARS-CoV and/or MERS-CoV were identified as interferon antagonists. Innate immunity plays critical for the initial detection and restriction of pathogens and activation of the adaptive immune response. Effective activation of innate immunity relies on the: Recognition pathogen-associated molecular patterns (PAMPs) by pattern recognition receptors (PRRs) PRRs recruit adaptor proteins, which initiate complicated signaling pathways involving multiple kinases. Activation of crucial transcription factors including interferon regulatory factor 3 (IRF3), nuclear factor kappa-light-chain-enhancer of activated B cells (NF-κB), and AP-1. These factors promote the production of type I interferons (IFN-I), which are released and act on neighboring cells by binding to IFN-α/β receptor (IFNAR) The antiviral activity of IFN-I is mediated by the induction of numerous interferon-stimulated genes (ISGs), which antagonize viral replication by various mechanisms.

Reactions and influences:
1. TLR4 [cell membrane] + S [extracellular region] => TLR4:S {N:3} [cell membrane] (PMID 36172386, 33742149)
2. (synthesis) => CSF2 [cell] (requires S [extracellular region]; PMID 34078711)
3. TBK1 [cell] => TBK1 {active} [cell] (catalysed by IKBKE {active} [cell], STING1 {ubiquitinated} [endoplasmic reticulum], MAVS {active} [mitochondrion]; inhibited by Nsp13 [cell]; requires S [extracellular region], E {truncated} [extracellular region]; PMID 25636800, 26631542, 33337934, 32733001, 34078711, 32979938, 24622840)
4. (synthesis) => IL1R1 [cell] (requires S [extracellular region]; PMID 34078711)
5. (synthesis) => ROS [cell] (requires S [extracellular region], E [extracellular region]; PMID 34078711)
6. MYD88 [cell] => MYD88 {active} [cell] (requires S [extracellular region], E [extracellular region], E {truncated} [extracellular region]; PMID 34078711)
7. (synthesis) => calprotectin (S100A9:S100A8) [cell] (stimulated by TLR4:S {N:3} [cell membrane]; PMID 36172386)
8. MAPK8 [cell] + MAPK14 [cell] => MAPK8:MAPK16 (MAPK14:MAPK8) [cell] (catalysed by TBK1 {active} [cell], MAP3K7 {active} [cell]; PMID 31226023)
9. IRF3 [cell] => IRF3 {phosphorylated, active} [cell] (inhibited by Nsp3 {active} [cell], N (SARS) [cell], ORF8 (ORF8b (SARS):ORF8a (SARS)) [cell], ORF6 [cell], PLPro (SARS) [cell], Nsp6 [cell], Nsp15 [cell]; catalysed by MAVS {active} [mitochondrion], TRAF3:IKBKE:TBK1:TANK [cell]; requires TBK1 {active} [cell]; PMID 17761676, 25636800, 29294448, 31226023, 25481026, 33337934, 34078711, 14679297, 17108024, 32979938, 24622840, 18440553)
10. IKBKE {active} [cell] + TBK1 {active} [cell] => TBK1:IKBKE [cell] (catalysed by TRAF3 {active} [cell], ACOT8 {active} [cell], Azithromycin [cell]; inhibited by Nsp3 {active} [cell]; PMID 31226023, 33348292, 19380580)
11. IKBKE [cell] => IKBKE {active} [cell] (inhibited by Nsp3 {active} [cell]; catalysed by TBK1 {active} [cell]; PMID 18353649, 25636800, 31226023)
12. FOS [cell] + JUN [cell] => AP-1 (FOS:JUN) [cell] (catalysed by E [cell], MAPK8:MAPK16 (MAPK14:MAPK8) [cell]; PMID 31226023)
13. AP-1 (FOS:JUN) [cell] => AP-1 (FOS:JUN) {translocated} [nucleus] (PMID 31226023)
14. (synthesis) => IFNA1 mRNA [nucleus] (stimulated by IFNA1 gene [nucleus] and p50:p65 (NFKB1:RELA) {translocated} [nucleus] and IRF7 {phosphorylated, active} [nucleus] and AP-1 (FOS:JUN) {translocated} [nucleus]; PMID 31226023, 34078711)
15. (synthesis) => IFNB1 mRNA [nucleus] (stimulated by IFNB1 gene [nucleus] and p50:p65 (NFKB1:RELA) {translocated} [nucleus] and IRF3 {phosphorylated, active} [nucleus] and IRF7 {phosphorylated, active} [nucleus] and AP-1 (FOS:JUN) {translocated} [nucleus]; catalysed by Azithromycin [cell]; PMID 31226023, 33348292, 34078711)
16. IFNA1 mRNA [nucleus] => IFNA1 [cell] (PMID 31226023, 34078711)
17. IFNA1 [cell] => IFNA1 {secreted} [extracellular region] (PMID 31226023)
18. (synthesis) => viral dsRNA [cell] (requires viral replication [cell]; inhibited by IFNA1 {secreted} [extracellular region], IFNB1 {secreted} [extracellular region]; PMID 31226023, 32665127)
19. IFNA1 {secreted} [extracellular region] triggers response to type I interferon [extracellular region]
20. IFNA1 {Extracellular Space} [extracellular region] + IFNAR (IFNAR1:IFNAR2) [cell membrane] => IFNA1:IFNAR2:IFNAR1 [cell membrane] (catalysed by IFNA1 {secreted} [extracellular region]; PMID 31226023, 32913009)
21. IFIH1 {active} [cell] + RIGI {ubiquitinated} [cell] => RIG1:MDA5 (RIGI {ubiquitinated}:IFIH1) [cell] (catalysed by viral dsRNA [cell]; inhibited by N (SARS) [cell], Nsp15 [cell], M [cell], Nsp10 [cell], Nsp14 [cell], Nsp16 [cell]; PMID 31226023, 32726355, 19052324)
22. MAVS [mitochondrion] => MAVS {active} [mitochondrion] (catalysed by RIG1:MDA5 (RIGI {ubiquitinated}:IFIH1) [cell]; inhibited by ORF9b [cell], ITCH {active} [cell]; PMID 31226023, 19052324, 25135833)
23. TANK [cell] + TBK1:IKBKE:TRAF3 {active} [cell] => TRAF3:IKBKE:TBK1:TANK [cell] (catalysed by TLR3:TRIF (TICAM1:TLR3) [endosome], MAVS {active} [mitochondrion]; inhibited by M [cell]; PMID 33037393, 18089727, 19380580)
24. STING1 [endoplasmic reticulum] => STING1 {ubiquitinated} [endoplasmic reticulum] (catalysed by MAVS {active} [mitochondrion]; inhibited by PLPro (SARS) [cell]; PMID 22312431, 24622840)
25. IRF7 [cell] => IRF7 {phosphorylated, active} [cell] (catalysed by TRAF3:IKBKE:TBK1:TANK [cell]; PMID 19380580)
26. IRF7 {phosphorylated, active} [cell] => IRF7 {phosphorylated, active} [cell] (association)
27. IRF7 {phosphorylated, active} [cell] => IRF7 {phosphorylated, active} [nucleus] (transport)
28. TBK1:IKBKE:TRAF3 [cell] => TBK1:IKBKE:TRAF3 {active} [cell] (catalysed by STING1 {ubiquitinated} [endoplasmic reticulum]; inhibited by PLPro (SARS) [cell]; PMID 24622840)
29. TYK2 [cell] + JAK1 [cell] => JAK1:TYK2 [cell] (catalysed by IFNA1:IFNAR2:IFNAR1 [cell membrane], IFNAR1:IFNAR2:IFNB1 [cell membrane]; PMID 31226023)
30. IRF9 [cell] + STAT2 {phosphorylated} [cell] + STAT1 {phosphorylated} [cell] => IRF9:STAT1 {phosphorylated}:STAT2 {phosphorylated} [cell] (inhibited by ORF6 [cell], Nsp5 [cell]; catalysed by TREML4 [cell membrane], JAK1:TYK2 [cell]; PMID 31226023, 33024073)
31. IRF9:STAT1 {phosphorylated}:STAT2 {phosphorylated} [cell] => ISRE (STAT2:STAT1:IRF9) {translocated} [nucleus] (transport; inhibited by ORF6 [cell]; PMID 32979938)
32. (synthesis) => EIF2AK4 mRNA [nucleus] (stimulated by EIF2AK4 gene [nucleus] and IRF3 {phosphorylated, active} [nucleus] and ISRE (STAT2:STAT1:IRF9) {translocated} [nucleus]; PMID 31226023)
33. (synthesis) => OAS2 mRNA [nucleus] (stimulated by OAS2 gene [nucleus] and IRF3 {phosphorylated, active} [nucleus] and ISRE (STAT2:STAT1:IRF9) {translocated} [nucleus]; PMID 31226023)
34. (synthesis) => OAS3 mRNA [nucleus] (stimulated by OAS3 gene [nucleus] and IRF3 {phosphorylated, active} [nucleus] and ISRE (STAT2:STAT1:IRF9) {translocated} [nucleus]; PMID 31226023)
35. (synthesis) => ISG15 mRNA [nucleus] (stimulated by ISRE (STAT2:STAT1:IRF9) {translocated} [nucleus] and ISG15 gene [nucleus]; PMID 29769653, 32553163)
36. (synthesis) => OAS1 mRNA [nucleus] (stimulated by OAS1 gene [nucleus] and IRF3 {phosphorylated, active} [nucleus] and ISRE (STAT2:STAT1:IRF9) {translocated} [nucleus]; PMID 31226023)
37. EIF2AK4 mRNA [nucleus] => EIF2AK4 {active} [cell] (PMID 31226023)
38. OAS3 {active} [cell] + EIF2AK4 {active} [cell] + OAS2 {active} [cell] + OAS1 {active} [cell] => EIF2AK:OAS1:OAS2:OAS3 (EIF2AK4 {active}:OAS2 {active}:OAS1 {active}:OAS3 {active}) [cell] (PMID 31226023)
39. EIF2AK:OAS1:OAS2:OAS3 (EIF2AK4 {active}:OAS2 {active}:OAS1 {active}:OAS3 {active}) [cell] triggers ISG expression_antiviral response [cell] (PMID 31226023)
40. OAS2 mRNA [nucleus] => OAS2 [cell] (PMID 31226023)
41. OAS2 [cell] => OAS2 {active} [cell] (inhibited by Nsp15 [cell]; PMID 31226023)
42. OAS3 mRNA [nucleus] => OAS3 [cell] (PMID 31226023)
43. OAS3 [cell] => OAS3 {active} [cell] (inhibited by Nsp15 [cell]; PMID 31226023)
44. ISG15 mRNA [nucleus] => ISG15 [cell] (PMID 29769653)
45. ISG15 [cell] triggers ISG expression_antiviral response [cell]
46. Nsp3 {active} [cell] + ISG15 [cell] => Nsp3 {active}:ISG15 [cell] (association; inhibited by GRL0617 [cell]; PMID 33473130)
47. OAS1 mRNA [nucleus] => OAS1 [cell] (PMID 31226023)
48. OAS1 [cell] => OAS1 {active} [cell] (inhibited by Nsp15 [cell]; PMID 31226023)
49. IFNB1 mRNA [nucleus] => IFNB1 [cell] (PMID 31226023, 34078711)
50. IFNB1 [cell] => IFNB1 {secreted} [extracellular region] (PMID 31226023)
51. IFNB1 {secreted} [extracellular region] triggers response to type I interferon [extracellular region]
52. IFNB1 {Extracellular Space} [extracellular region] + IFNAR (IFNAR1:IFNAR2) [cell membrane] => IFNAR1:IFNAR2:IFNB1 [cell membrane] (catalysed by IFNB1 {secreted} [extracellular region]; PMID 32913009, 24362405, 31226023)
53. IRF3 {phosphorylated, active} [cell] => IRF3 {phosphorylated, active} [cell] (association; PMID 34078711)
54. IRF3 {phosphorylated, active} [cell] => IRF3 {phosphorylated, active} [nucleus] (transport; inhibited by ORF6 [cell]; PMID 32979938, 34078711)
55. TRAF3 {active} [cell] + TBK1:IKBKE [cell] => TBK1:IKBKE:TRAF3 [cell] (inhibited by PLPro (SARS) [cell]; PMID 24622840)
56. IRAK1/4 [cell] + MYD88 {active} [cell] => MYD88:IRAK1:IRAK4 (MYD88:IRAK1/4) [cell] (catalysed by TREML4 [cell membrane], TLR7 [endosome], TLR9 [endosome]; requires viral dsRNA [endosome]; PMID 31226023, 18089727)
57. TRAF3 [cell] => TRAF3 {active} [cell] (catalysed by MYD88:IRAK1:IRAK4 (MYD88:IRAK1/4) [cell]; inhibited by Nsp3 {active} [cell]; PMID 31226023, 18089727)
58. TRAF6 [cell] => TRAF6 {ubiquitinated} [cell] (catalysed by MYD88:IRAK1:IRAK4 (MYD88:IRAK1/4) [cell]; inhibited by Nsp3 {active} [cell], ITCH {active} [cell]; PMID 18089727, 31226023, 25135833, 34078711)
59. MAP3K7 [cell] => MAP3K7 {active} [cell] (catalysed by TRAF6 {ubiquitinated} [cell]; PMID 31226023)
60. TRAF6 {ubiquitinated} [cell] + MAP3K7 [cell] + TAB2 [cell] + TAB1 [cell] => TAB1:TAB2:TRAF6:TAK1 (MAP3K7:TAB2:TAB1:TRAF6 {ubiquitinated}) [cell] (association; catalysed by TLR3:TRIF:RIPK1 (TICAM1:RALBP1:TLR3) [endosome]; PMID 34078711)
61. IKBKB [cell] + CHUK [cell] + IKBKG [cell] => IKKa:IKKb:NEMO (IKBKB:IKBKG:CHUK) [cell] (association; catalysed by TAB1:TAB2:TRAF6:TAK1 (MAP3K7:TAB2:TAB1:TRAF6 {ubiquitinated}) [cell]; PMID 31426357, 33139913, 34078711)
62. IkB:p50:p65 (RELA:NFKBIA:NFKB1) [cell] => IkB:p50:p65 (RELA:NFKB1:NFKBIA {phosphorylated}) [cell] (catalysed by IKKa:IKKb:NEMO (IKBKB:IKBKG:CHUK) [cell]; PMID 34078711)
63. IkB:p50:p65 (RELA:NFKB1:NFKBIA {phosphorylated}) [cell] => NFKBIA {phosphorylated} [cell] + p50:p65 (RELA:NFKB1) [cell] (dissociation; PMID 34078711)
64. p50:p65 (RELA:NFKB1) [cell] => p50:p65 (NFKB1:RELA) {translocated} [nucleus] (PMID 31226023, 34078711)
65. p50:p65 (NFKB1:RELA) {translocated} [nucleus] triggers cytokine production involved in inflammatory response [extracellular region] (PMID 20457564)
66. p50:p65 (NFKB1:RELA) {translocated} [nucleus] triggers ISG expression_antiviral response [cell] (PMID 12692549)
67. NLRP3 inflammasome (CASP1:NLRP3:2xPYCARD {N:6}) [cell] => NLRP3 inflammasome (NLRP3:2xPYCARD {N:6}:CASP1) {active} [cell] (catalysed by E [cell], p50:p65 (NFKB1:RELA) {translocated} [nucleus]; inhibited by MNS [cell]; PMID 32133002, 24265316, 28531279)
68. NLRP3 inflammasome (NLRP3:2xPYCARD {N:6}:CASP1) {active} [cell] triggers cytokine production involved in inflammatory response [extracellular region] (PMID 32133002)
69. (synthesis) => chemokines (CCL5:CXCL10:CCL3:CXCL9:CXCL11:CXCL1) [cell] (requires E {truncated} [extracellular region]; PMID 34205098, 41425601, 34078711)
70. E [extracellular region] triggers type I IFN signaling [cell] (PMID 34078711)
71. TICAM1 [cell] + IRAK1/4 [cell] + TLR4 [cell membrane] => TLR4:TRIF:IRAK1:IRAK4 (TLR4:IRAK1/4:TICAM1) [cell membrane] (association)
72. ACOT8 [cell] => ACOT8 {active} [cell] (catalysed by TLR4:TRIF:IRAK1:IRAK4 (TLR4:IRAK1/4:TICAM1) [cell membrane])
73. TICAM1 [cell] + TLR3 [endosome] => TLR3:TRIF (TICAM1:TLR3) [endosome] (association; requires viral dsRNA [endosome]; catalysed by Azithromycin [endosome]; PMID 33348292)
74. RALBP1 [cell] + TLR3:TRIF (TICAM1:TLR3) [endosome] => TLR3:TRIF:RIPK1 (TICAM1:RALBP1:TLR3) [endosome] (association)
75. STAT2 [cell] => STAT2 {phosphorylated} [cell] (inhibited by ORF7a [cell], ORF7b [cell], Nsp6 [cell], Nsp13 [cell]; PMID 32979938)
76. STAT1 [cell] => STAT1 {phosphorylated} [cell] (inhibited by Nsp1 [cell], Nsp6 [cell], Nsp13 [cell], ORF7b [cell], ORF3a [cell], M [cell]; PMID 32979938)
77. RIGI [cell] => RIGI {ubiquitinated} [cell] (inhibited by N (SARS) [cell], Nsp5 [cell]; catalysed by TRIM25 [cell], RNF135 [cell], Azithromycin [cell]; PMID 33348292, 28148787, 25581309, 33024073)
78. Azithromycin [cell] triggers ISG expression_antiviral response [cell]
79. IFIH1 [cell] => IFIH1 {active} [cell] (inhibited by Nsp15 [cell]; catalysed by Azithromycin [cell]; PMID 33348292, 28158275)
80. Nsp3 [cell] => Nsp3 {active} [cell] (PMID 31226023)
81. Nsp3 {active} [cell] inhibits ISG expression_antiviral response [cell] (PMID 31226023)
82. NFKBIA [cell] + NFKB1 [cell] + RELA [cell] => IkB:p50:p65 (RELA:NFKBIA:NFKB1) [cell] (association; PMID 33139913, 31426357)
83. EIF2AK4 [cell] => EIF2AK4 {active} [cell] (inhibited by Nsp15 [cell]; PMID 31226023)
84. ITCH [cell] => ITCH {active} [cell] (catalysed by ORF9b [cell]; PMID 25135833)

Genes: IFNAR1, IFNAR2, FOS, JUN, TBK1, IKBKE, IFNA1, MYD88, IRAK1, RELA, NFKB1, RIGI, IFIH1, TRAF3, TANK, IFNB1, NLRP3, PYCARD, CASP1, EIF2AK4, OAS2, OAS1, OAS3, TICAM1, TLR3, RALBP1, MAP3K7, TAB2, TAB1, TRAF6, IRF9, STAT1, STAT2, IKBKB, IKBKG, CHUK, NFKBIA, IRF7, IRF3, TLR4, ISG15, CCL5, CXCL10, CCL3, CXCL9, CXCL11, CXCL1, S100A9, S100A8, MAPK14, MAPK8, JAK1, TYK2, MAVS, TREML4, STING1, TRIM25, RNF135, ITCH, TLR9, ACOT8, IL1R1, CSF2, TLR7

Small molecules and drugs: GRL0617, Azithromycin, MNS, ROS

Outcomes and processes: viral replication, cytokine production involved in inflammatory response, response to type I interferon, type I IFN signaling, ISG expression_antiviral response